Organism: Proteus mirabilis (strain HI4320)

Sub-pathway: CTP from UDP
Step 2 of 2: CTP synthase, gene pyrG (PMI0220), UniProt B4EUF6, EC 6.3.4.2
  UTP + L-glutamine + ATP + H2O = CTP + L-glutamate + ADP + phosphate + 2 H(+) [RHEA:26426]
  L-glutamine + H2O = L-glutamate + NH4(+) [RHEA:15889]
  UTP + NH4(+) + ATP = CTP + ADP + phosphate + 2 H(+) [RHEA:16597]
  Regulation: Allosterically activated by GTP, when glutamine is the substrate; GTP has no effect on the reaction when ammonia is the substrate. The allosteric effector GTP functions by stabilizing the protein conformation that binds the tetrahedral intermediate(s) formed during glutamine hydrolysis. Inhibited by the product CTP, via allosteric rather than competitive inhibition.
  Evidence for the pathway: by sequence model

Pathway: CTP biosynthesis via de novo pathway (pyrimidine metabolism) in Proteus mirabilis (strain HI4320).
